MNXR167099: reaction in the MetaNetX namespace

Reaction: hexadecanoyl-CoA (MNXM1106160) + 1-octadecanoyl-sn-glycero-3-phospho-(1'-sn-glycerol) (MNXM739301) = CoA (MNXM727276) + 1-octadecanoyl-2-hexadecanoyl-sn-glycero-3-phospho-(1'-sn-glycerol) (MNXM73824)
Mass and charge balanced.
Compounds:
- hexadecanoyl-CoA (MNXM1106160; chebi:57379), C37H62N7O17P3S, charge -4, SMILES CCCCCCCCCCCCCCCC(=O)SCCNC(=O)CCNC(=O)[C@H](O)C(C)(C)COP(=O)([O-])OP(=O)([O-])OC[C@H]1O[C@@H](N2C=NC3=C2N=CN=C3N)[C@H](O)[C@@H]1OP(=O)([O-])[O-]
- 1-octadecanoyl-sn-glycero-3-phospho-(1'-sn-glycerol) (MNXM739301; chebi:72827), C24H48O9P, charge -1, SMILES CCCCCCCCCCCCCCCCCC(=O)OC[C@@H](O)COP(=O)([O-])OC[C@@H](O)CO
- CoA (MNXM727276; chebi:57287), C21H32N7O16P3S, charge -4, SMILES CC(C)(COP(=O)([O-])OP(=O)([O-])OC[C@H]1O[C@@H](N2C=NC3=C2N=CN=C3N)[C@H](O)[C@@H]1OP(=O)([O-])[O-])[C@@H](O)C(=O)NCCC(=O)NCCS
- 1-octadecanoyl-2-hexadecanoyl-sn-glycero-3-phospho-(1'-sn-glycerol) (MNXM73824; chebi:72831), C40H78O10P, charge -1, SMILES CCCCCCCCCCCCCCCCCC(=O)OC[C@H](COP(=O)([O-])OC[C@@H](O)CO)OC(=O)CCCCCCCCCCCCCCC

The same reaction in each source database:
- Rhea 35859: 1-octadecanoyl-sn-glycero-3-phospho-(1'-sn-glycerol) + hexadecanoyl-CoA = 1-octadecanoyl-2-hexadecanoyl-sn-glycero-3-phospho-(1'-sn-glycerol) + CoA
